Pathway figure: Schematic illustration of the most significantly altered metabolic pathways in PCa cells
Paper: Biomarker Discovery in Human Prostate Cancer: an Update in Metabolomics Studies. Ana Rita Lima, et al. Transl Oncol. 2016 Aug;9(4):357-370. PMC5006818, F1

Caption: Schematic illustration of the most significantly altered metabolic pathways in PCa cells. Dashed lines = downregulated pathway; continuous line = upregulated pathway. Metabolites overexpressed in PCa cells are shown in bold. TCA, tricarboxylic acid (cycle); AAs, amino acids; DNA, deoxyribonucleic acid; GNMT, glycine N-methyltransferase; SARDH, sarcosine dehydrogenase; G6P, glucose-6-phosphate; 6P, 6-phosphate; 3PG, 3-phosphoglycerate; CoA, coenzyme A.
